TLR1: innate immunity interactions
Curated in InnateDB. Organism: Homo sapiens.

- TLR1 physically associates with MYD88 (physical association). pull down, PMID 22673208
- TLR1 physically associates with TIRAP (MAL) (physical association). pull down, PMID 22673208
- TLR1 physically associates with TLR2 (physical association). pull down, PMID 22673208